NAD(+) = cyclic ADP-beta-D-ribose + nicotinamide + H(+)
Rhea reaction RHEA:38611

Participants:
- NAD(+) [NAD(1−)]: CHEBI:57540; formula C21H26N7O14P2, charge -1; SMILES NC(=O)c1ccc[n+]([C@@H]2O[C@H](COP(=O)([O-])OP(=O)([O-])OC[C@H]3O[C@@H](n4cnc5c(N)ncnc54)[C@H](O)[C@@H]3O)[C@@H](O)[C@H]2O)c1
- cyclic ADP-beta-D-ribose [cyclic ADP-β-D-ribose(2−)]: CHEBI:73672; formula C15H19N5O13P2, charge -2; SMILES N=c1c2ncn3c2ncn1[C@@H]1O[C@H](COP(=O)([O-])OP(=O)([O-])OC[C@H]2O[C@@H]3[C@H](O)[C@@H]2O)[C@@H](O)[C@H]1O
- nicotinamide: CHEBI:17154; formula C6H6N2O, charge 0; SMILES NC(=O)c1cccnc1
- H(+) [hydron]: CHEBI:15378; formula H, charge 1; SMILES [H+]
Reaction SMILES (left to right): NC(=O)C1=CC=C[N+]([C@@H]2O[C@H](COP(=O)([O-])OP(=O)([O-])OC[C@H]3O[C@@H](N4C=NC5=C4N=CN=C5N)[C@H](O)[C@@H]3O)[C@@H](O)[C@H]2O)=C1>>N=C1C2=C3N=CN1[C@@H]1O[C@H](COP(=O)([O-])OP(=O)([O-])OC[C@H]4O[C@H]([C@H](O)[C@@H]4O)N3C=N2)[C@@H](O)[C@H]1O.NC(=O)C1=CC=CN=C1.[H+]
Status: approved, chemically balanced.
Gene Ontology function: GO:0061809 NAD+ nucleosidase activity, cyclic ADP-ribose generating
Cross-references: MetaCyc RXN-13872; KEGG R10629
Comment: RHEA:38611 part of RHEA:16301

Enzymes curated in Swiss-Prot (16 proteins, 10 organisms):
- Aplysia californica (California sea hare): ADP-ribosyl cyclase/cyclic ADP-ribose hydrolase (P29241; physiological direction left-to-right; experimental; PMID:10861229, PMID:1650254)
- Aplysia kurodai (Kuroda's sea hare): ADP-ribosyl cyclase/cyclic ADP-ribose hydrolase (Q27312; physiological direction left-to-right; experimental; PMID:7961800)
- Drosophila melanogaster (Fruit fly): Sarm, NAD(+) hydrolase sarm1 (Q6IDD9; physiological direction left-to-right; experimental; PMID:28334607)
- Homo sapiens (Human): CD38, ADP-ribosyl cyclase/cyclic ADP-ribose hydrolase 1 (P28907; physiological direction left-to-right; experimental; PMID:7961800, PMID:8253715); BST1, ADP-ribosyl cyclase/cyclic ADP-ribose hydrolase 2 (Q10588; physiological direction left-to-right; experimental; PMID:7805847); SARM1, NAD(+) hydrolase SARM1 (Q6SZW1; physiological direction left-to-right; experimental; PMID:28334607, PMID:31128467)
- Mus musculus (Mouse): Cd38, ADP-ribosyl cyclase/cyclic ADP-ribose hydrolase 1 (P56528; experimental; PMID:11829748); Bst1, ADP-ribosyl cyclase/cyclic ADP-ribose hydrolase 2 (Q64277; physiological direction left-to-right; by similarity); Sarm1, NAD(+) hydrolase SARM1 (Q6PDS3; physiological direction left-to-right; by similarity)
- Rattus norvegicus (Rat): Sarm1, NAD(+) hydrolase SARM1 (D3ZUM2; physiological direction left-to-right; by similarity); Bst1, ADP-ribosyl cyclase/cyclic ADP-ribose hydrolase 2 (Q63072; physiological direction left-to-right; by similarity); Cd38, ADP-ribosyl cyclase/cyclic ADP-ribose hydrolase 1 (Q64244; physiological direction left-to-right; experimental; PMID:11829748)
- Danio rerio (Zebrafish) (Brachydanio rerio): sarm1, NAD(+) hydrolase SARM1 (F1QWA8; physiological direction left-to-right; by similarity)
- Macaca fascicularis (Crab-eating macaque) (Cynomolgus monkey): CD38, ADP-ribosyl cyclase/cyclic ADP-ribose hydrolase 1 (Q5VAN0; physiological direction left-to-right; curator inference; PMID:15383153)
- Oryctolagus cuniculus (Rabbit): CD38, ADP-ribosyl cyclase/cyclic ADP-ribose hydrolase 1 (Q9MZ03; physiological direction left-to-right; curator inference; PMID:10477767, PMID:10891341)
- Sus scrofa (Pig): SARM1, NAD(+) hydrolase SARM1 (I3L5V6; physiological direction left-to-right; by similarity)

Literature: PMID:7805847, PMID:8235624, PMID:11866528
